Organism: Homo sapiens
Source: UniProt keyword, keyword

Members (17):
MYBPC1, MYBPC2, MYBPC3, MYBPH, MYH1, MYH11, MYH13, MYH15, MYH2, MYH3, MYH4, MYH6, MYH7, MYH7B, MYH8, MYOM1, MYOM2

Category: Thick filament